Mechanisms regulating the duration of Erk (extracellular signal-regulated kinase) activation
Regulation of MAPKs by growth factors and receptor tyrosine kinases. Menachem Katz, et al. Biochim Biophys Acta. ;1773(8):1161-1176. PMC2758354, F2

Potential mechanisms regulating the duration of Erk (extracellular signal-regulated kinase) activation. The left part of the scheme presents transient activation of Erk. This pathway culminates in dual phosphorylation within the activation segment of the kinase, followed by translocation of Erk, as well as its substrates, the p90 ribosomal S6 kinases (Rsk1 and Rsk2), to the nucleus. The upstream canonical cascade links a growth factor-induced dimer of receptor tyrosine kinases to sequential activation of Ras, Raf, and Mek, which is a dual-specificity kinase that phosphorylates Erk. The phosphorylated form of Erk decays very rapidly, primarily through the action of double-specificity phosphatases. Concurrently, the phosphorylated (P), active receptors undergo endocytosis and they are sorted to degradation in lysosomes by means of a mechanism that conjugates ubiquitin molecules (Ub) to the cytoplasmic tail of the receptor. While in the nucleus, Erk mediates increased transcription of a large group of genes, including the immediate early gene c-fos, which encodes the short-lived Fos protein. Prolonged activation of Erk enables it to phosphorylate the newly synthesized Fos protein, thereby stabilizing Fos and other factors involved in gene expression. Several mechanisms may prolong Erk activation (right part of the scheme): gene amplification and autocrine loops can increase receptor numbers and receptor activation at the cell surface. Alternatively, mechanisms that derail active receptors, shunting them to a recycling endosome, extend growth factor signals. Recruitment of a MAPK scaffold protein, MP1, to late endosomes may also prolong Erk signaling. Naturally occurring mutations (represented by asterisks) of growth factor receptors, Ras proteins and the downstream tier, namely Raf kinases, similarly help sustain MAPK activation. Likewise, delayed but sustained activation of Ras may take place in the endoplasmic reticulum (ER) and Golgi.
